# Malonamoyl-CoA
KEGG compound C06625

Properties:
- Formula: C24H39N8O18P3S
- Exact mass: 852.1316
- Mol weight: 852.60

Reactions:
- Malonamoyl-CoA + 8 Malonyl-CoA + Acyl-carrier protein <=> 18-Carbamoyl-3,5,7,9,11,13,15,17-octaoxooctadecanoyl-[acp] + 8 CO2 + 9 CoA (R06641, EC 2.3.1.-)
- ATP + Malonyl-CoA + L-Glutamine + H2O <=> AMP + Diphosphate + Malonamoyl-CoA + L-Glutamate (R09195, EC 6.3.5.-)

Classification:
- Lipids > FA  Fatty acyls > FA07 Fatty esters > FA0705 Fatty acyl CoAs

Cross-references:
- PubChem: 8851
- ChEBI: 28334
- LIPIDMAPS: LMFA07050344
- J-GLOBAL: J2.762.505C
